Reaction: 5,6,7,8-tetrahydrobiopterin (MNXM1364258) + O2 (MNXM735438) + L-tryptophan (MNXM741553) = (4aS,6R)-4a-hydroxy-L-erythro-5,6,7,8-tetrahydrobiopterin (MNXM31340) + 5-hydroxy-L-tryptophan (MNXM730546)
Mass and charge balanced.

The same reaction in each source database:
- SABIO-RK: L-Tryptophan + O2 + Tetrahydrobiopterin = 5-Hydroxy-L-tryptophan + 4a-Hydroxytetrahydrobiopterin

Names: phenylalanine 4-monooxygenase; tryptophan 5-monooxygenase
EC numbers: 1.14.16.1 (phenylalanine 4-monooxygenase); 1.14.16.4 (tryptophan 5-monooxygenase)
Source identifiers: SABIO-RK 8593
MetaNetX MNXR152455
